UDP-N-acetylmuramoyl-L-alanyl-D-glutamyl-6-carboxy-L-lysyl-D-alanyl-D-alanine
KEGG compound C04882
Also called: UDP-N-acetylmuramoyl-L-alanyl-D-glutamyl-meso-2,6-diaminopimeloyl-D-alanyl-D-alanine; UDP-N-acetylmuramoyl-L-alanyl-D-gamma-glutamyl-6-carboxy-L-lysyl-D-alanyl-D-alanine; UDP-N-acetylmuramoyl-L-alanyl-gamma-D-glutamyl-meso-2,6-diaminoheptanedioyl-D-alanyl-D-alanine

## Properties
  Formula: C41H65N9O28P2
  Exact mass: 1193.3414
  Mol weight: 1193.95

## Reactions
  ATP + UDP-N-acetylmuramoyl-L-alanyl-gamma-D-glutamyl-meso-2,6-diaminopimelate + D-Alanyl-D-alanine <=> ADP + Orthophosphate + UDP-N-acetylmuramoyl-L-alanyl-D-glutamyl-6-carboxy-L-lysyl-D-alanyl-D-alanine (R04617, EC 6.3.2.10)
  UDP-N-acetylmuramoyl-L-alanyl-D-glutamyl-6-carboxy-L-lysyl-D-alanyl-D-alanine + di-trans,poly-cis-Undecaprenyl phosphate <=> UMP + Undecaprenyl-diphospho-N-acetylmuramoyl-L-alanyl-D-glutamyl-meso-2,6-diaminopimeloyl-D-alanyl-D-alanine (R05630, EC 2.7.8.13)
  UDP-N-acetylmuramoyl-L-alanyl-D-glutamyl-6-carboxy-L-lysyl-D-alanyl-D-alanine + H2O <=> UDP-N-acetylmuramoyl-L-alanyl-D-gamma-glutamyl-meso-2,6-diaminopimeloyl-D-alanine + D-Alanine (R08850, EC 3.4.17.8)

## Pathways
  Lysine biosynthesis (map00300)
  Peptidoglycan biosynthesis (map00550)
  Metabolic pathways (map01100)

## Cross-references
  PubChem: 7434
  ChEBI: 18199
  NIKKAJI: J2.754.729J
